# NrdR - Planctomycetes

Organism: Planctomycetes
Source: RegPrecise 3
Regulator type: Transcription factor
Regulation mode: repressor
Genomes: Pirellula sp. 1 (1 genes); Blastopirellula marina DSM 3645 (2 genes); Planctomyces maris DSM 8797 (2 genes); Pirellula staleyi DSM 6068 (3 genes)
Most common sites: CGCCCACATGTAGTGC, CCACTACCGGTAGTGA, CCACGATATATTGGGC, CCACAGTATCTTGTGC, GCACAATATGCTGTGG, GCACCATATATTGTGT

Regulated gene orthologs, most conserved first:
- nrdJ (Ribonucleotide reductase of class II (coenzyme B12-dependent) (EC 1.17.4.1)): 3 of 4 genomes (RB12762, DSM3645_08982, Psta_0580)
- nrdA (Ribonucleotide reductase of class Ia (aerobic), alpha subunit (EC 1.17.4.1)): 3 of 4 genomes (DSM3645_25172, PM8797T_04865, Psta_1278)
- nrdB (Ribonucleotide reductase of class Ia (aerobic), beta subunit (EC 1.17.4.1)): 2 of 4 genomes (PM8797T_04860, Psta_1277)

Biological process: Deoxyribonucleotide biosynthesis
Effector: Deoxyribonucleotides
Regulator family: NrdR
